GCN1L1: innate immunity interactions
Curated in InnateDB. Organism: Homo sapiens.

- BMI1 physically associates with GCN1L1 (physical association). coimmunoprecipitation, epithelial cell, prostate gland, PMID 24457600
- RNF2 (RING1B) physically associates with GCN1L1 (physical association). anti bait coimmunoprecipitation, epithelial cell, prostate gland, PMID 24457600